olivacine
Homo sapiens, Comparative Toxicogenomics Database, MeSH C011521

Olivacine analog results in increased activity of protein:
- AHR (PMID 14709624)

Interactions in context:
- [olivacine analog co-treated with Tetrachlorodibenzodioxin] results in increased activity of AHR protein (PMID 14709624)
- CYP1A1 protein affects the metabolism of olivacine analog (PMID 14709624)
- CYP1A2 protein affects the metabolism of olivacine analog (PMID 14709624)
- olivacine analog results in increased expression of and results in increased activity of CYP1A2 protein (PMID 14709624)
- FMO3 protein affects the metabolism of olivacine analog (PMID 14709624)
